ISL2: innate immunity interactions
Curated in InnateDB. Organism: Homo sapiens.

- ISL2 interacts with EGR1 (physical association; ISL2 dna). chromatin immunoprecipitation assay, prostate cancer cell line, PMID 19032775